Pathway figure: The paraShu mutation on metabolites in the tryptophan pathway
Paper: Effects of a Gain-of-Function Mutation in the Voltage-Gated Sodium Channel Gene, and of Dietary α-Linolenic Acid Supplementation, on Whole-Body Metabolism in Drosophila. Karina Kruth, et al. Res Sq. 2025 Oct 14;51(1). PMC12633168, F5

Caption: Tryptophan metabolites in the kynurenine (A), serotonin (B), and indole (C) pathways are shown. Differences between Shu-Ctrl and WT-Ctrl flies are indicated as follows: red boxes, upregulated (FDR < 0.05); pink boxes, upregulated (FDR < 0.1); blue boxes, downregulated (FDR < 0.05); cyan boxes, downregulated (FDR < 0.1); yellow boxes, unchanged; white boxes, not measured. Fold change (FC) values are shown, where FC > 1 denotes an increase and FC < 1 denotes a decrease in metabolite levels in Shu-Ctrl flies relative to WT-Ctrl flies
